fmnl3 (ZFIN:ZDB-GENE-030131-1571)
GO-CAM causal activity model. Organism: Danio rerio.

Annotated activities:
- fmnl3 acts causally upstream of or within angiogenesis [mutant phenotype: PMID 22275430]
- fmnl3 acts causally upstream of or within sprouting angiogenesis [mutant phenotype: PMID 25584797]
- fmnl3 acts causally upstream of or within actin filament polymerization [direct assay: PMID 25584797]
- fmnl3 acts causally upstream of or within filopodium assembly [mutant phenotype: PMID 25584797]
- fmnl3 has protein binding; input fmnl3 [physical interaction: PMID 25584797]
- fmnl3 has protein binding; input cdc42 [physical interaction: PMID 25584797]